BioModels BIOMD0000000177: Conant2007_glycolysis_2C

Organism: Saccharomyces cerevisiae
Publication: PMID 17667951
Annotated as: KEGG sce00010, GO:0006096

This a model from the article:
Increased glycolytic flux as an outcome of whole-genome duplication in yeast.
Conant GC, Wolfe KH Mol. Syst. Biol. [2007 ; Volume: 3 (Issue: )]: 129 17667951 ,
Abstract:
After whole-genome duplication (WGD), deletions return most loci to single copy. However, duplicate loci may survive through selection for increased dosage. Here, we show how the WGD increased copy number of some glycolytic genes could have conferred an almost immediate selective advantage to an ancestor of Saccharomyces cerevisiae, providing a rationale for the success of the WGD. We propose that the loss of other redundant genes throughout the genome resulted in incremental dosage increases for the surviving duplicated glycolytic genes. This increase gave post-WGD yeasts a growth advantage through rapid glucose fermentation; one of this lineage's many adaptations to glucose-rich environments. Our hypothesis is supported by data from enzyme kinetics and comparative genomics. Because changes in gene dosage follow directly from post-WGD deletions, dosage selection can confer an almost instantaneous benefit after WGD, unlike neofunctionalization or subfunctionalization, which require specific mutations. We also show theoretically that increased fermentative capacity is of greatest advantage when glucose resources are both large and dense, an observation potentially related to the appearance of angiosperms around the time of WGD.
This model reproduces fig. 2C from the corrigendum to the publication
The parameter Vmax_PDH was corrected by a factor 60 from 6.32 mM/min in the publication to 379.2 mM/min in accordance with the authors.
see the corrigendum at msb or its pubmed entry (pmid:18594520)
This model comprises the glycolysis model from Pritchard and Kell (2002) with an extension for the metabolisation of pyruvate in the mitochondria by pyruvate dehydrogenase and an additional parameter, WGD_E , to adjust for the differing enzyme concentrations before the whole genome duplication (WGD).
To switch off transport of pyruvate to the mitochondria, set the parameter t_m = 0.
Figure 2C from the article can be reproduced by manually changing the value of parameter WGD_E in the range between 0.65 and 1.0 and calculating the ratios of ratio of PDC/PDH fluxes in the altered model to the one of the model with WGD_E = 1.

Compartments: cytoplasm (size 1) GO:0005829; mitochondrion (size 1) GO:0005759

Species
- GLCi [cytoplasm]: initial 0.0976522; CHEBI:4167; KEGG C00031
- ATP [cytoplasm]: initial 2.52513; CHEBI:15422; KEGG C00002
- G6P [cytoplasm]: initial 2.67504; CHEBI:17665; KEGG C00668
- ADP [cytoplasm]: initial 1.28199; CHEBI:16761; KEGG C00008
- F6P [cytoplasm]: initial 0.624976; CHEBI:16084; KEGG C05345
- F16bP [cytoplasm]: initial 6.22132; CHEBI:28013; KEGG C05378
- Fru2,6-P2: symbol F26bP; in cytoplasm; initial 0.02; fixed; CHEBI:28602; KEGG C00665
- AMP [cytoplasm]: initial 0.292885; CHEBI:16027; KEGG C00020
- DHAP [cytoplasm]: initial 1.00415; CHEBI:16108; KEGG C00111
- GAP [cytoplasm]: initial 0.0451809; CHEBI:29052; KEGG C00118
- NAD [cytoplasm]: initial 1.50329; CHEBI:15846; KEGG C00003
- BPG [cytoplasm]: initial 0.000736873; CHEBI:16001; KEGG C00236
- NADH [cytoplasm]: initial 0.0867097; CHEBI:16908; KEGG C00004
- P3G [cytoplasm]: initial 0.885689; CHEBI:17794; KEGG C00197
- P2G [cytoplasm]: initial 0.127696; CHEBI:17835; KEGG C00631
- PEP [cytoplasm]: initial 0.0632352; CHEBI:18021; KEGG C00074
- PYR [cytoplasm]: initial 1.81531; CHEBI:15361; KEGG C00022
- PYRmito [mitochondrion]: initial 0; CHEBI:15361; KEGG C00022
- AcAld [cytoplasm]: initial 0.178141; CHEBI:15343; KEGG C00084
- GLCo [cytoplasm]: initial 50; fixed; CHEBI:4167; KEGG C00031
- CO2 [cytoplasm]: initial 1; fixed; CHEBI:16526; KEGG C00011
- EtOH [cytoplasm]: initial 50; fixed; CHEBI:16236; KEGG C00469
- Glycerol [cytoplasm]: initial 0.15; fixed; CHEBI:17754; KEGG C00116
- Glycogen [cytoplasm]: initial 0; fixed; CHEBI:28087; KEGG C00182
- Trehalose [cytoplasm]: initial 0; fixed; CHEBI:16551; KEGG C01083
- Succinate [cytoplasm]: initial 0; fixed; CHEBI:30031; KEGG C00042
- AcCoA [mitochondrion]: initial 1; fixed
- CO2mito [mitochondrion]: initial 1; fixed; CHEBI:16526; KEGG C00011

Reactions
1. HXT: GLCo [cytoplasm] <=> GLCi [cytoplasm]
   rate = Vmax_1 * WGD_E * (GLCo - GLCi) / Kglc_1 / (1 + (GLCo + GLCi) / Kglc_1 + Ki_1 * GLCo * GLCi / Kglc_1^2)
   with Vmax_1 = 97.24 mmolepermin, Kglc_1 = 1.1918 mM, Ki_1 = 0.91
   GO:0015758
2. HXK: GLCi [cytoplasm] + ATP [cytoplasm] <=> G6P [cytoplasm] + ADP [cytoplasm]
   rate = cyto * WGD_E * Vmax_2 * (GLCi * ATP / (Kglc_2 * Katp_2) - G6P * ADP / (Kglc_2 * Katp_2 * Keq_2)) / ((1 + GLCi / Kglc_2 + G6P / Kg6p_2) * (1 + ATP / Katp_2 + ADP / Kadp_2))
   with Vmax_2 = 236.7 mMpermin, Kglc_2 = 0.08 mM, Katp_2 = 0.15 mM, Keq_2 = 2000, Kg6p_2 = 30 mM, Kadp_2 = 0.23 mM
   EC 2.7.1.1, GO:0004396, KEGG R02848
3. PGI: G6P [cytoplasm] <=> F6P [cytoplasm]
   rate = cyto * Vmax_3 * WGD_E * (G6P / Kg6p_3 - F6P / (Kg6p_3 * Keq_3)) / (1 + G6P / Kg6p_3 + F6P / Kf6p_3)
   with Vmax_3 = 1056 mMpermin, Kg6p_3 = 1.4 mM, Keq_3 = 0.29, Kf6p_3 = 0.3 mM
   EC 5.3.1.9, GO:0004347, KEGG R00771
4. PFK: ATP [cytoplasm] + F6P [cytoplasm] => ADP [cytoplasm] + F16bP [cytoplasm]
   modifiers: AMP [cytoplasm] (raises the rate), Fru2,6-P2 (raises the rate)
   rate = cyto * Vmax_4 * WGD_E * gR_4 * F6P / Kf6p_4 * ATP / Katp_4 * (1 + F6P / Kf6p_4 + ATP / Katp_4 + gR_4 * F6P / Kf6p_4 * ATP / Katp_4) / ((1 + F6P / Kf6p_4 + ATP / Katp_4 + gR_4 * F6P / Kf6p_4 * ATP / Katp_4)^2 + L0_4 * ((1 + Ciatp_4 * ATP / Kiatp_4) / (1 + ATP / Kiatp_4))^2 * ((1 + Camp_4 * AMP / Kamp_4) / (1 + AMP / Kamp_4))^2 * ((1 + Cf26_4 * F26bP / Kf26_4 + Cf16_4 * F16bP / Kf16_4) / (1 + F26bP / Kf26_4 + F16bP / Kf16_4))^2 * (1 + Catp_4 * ATP / Katp_4)^2)
   with Vmax_4 = 110 mMpermin, gR_4 = 5.12, Kf6p_4 = 0.1 mM, Katp_4 = 0.71 mM, L0_4 = 0.66, Ciatp_4 = 100, Kiatp_4 = 0.65 mM, Camp_4 = 0.0845, Kamp_4 = 0.0995 mM, Cf26_4 = 0.0174, Kf26_4 = 0.000682 mM, Cf16_4 = 0.397, Kf16_4 = 0.111 mM, Catp_4 = 3
   EC 2.7.1.11, GO:0003872, KEGG R00756
5. FBA: F16bP [cytoplasm] <=> DHAP [cytoplasm] + GAP [cytoplasm]
   rate = cyto * Vmax_5 * WGD_E * (F16bP / Kf16bp_5 - DHAP * GAP / (Kf16bp_5 * Keq_5)) / (1 + F16bP / Kf16bp_5 + DHAP / Kdhap_5 + GAP / Kgap_5 + F16bP * GAP / (Kf16bp_5 * Kigap_5) + DHAP * GAP / (Kdhap_5 * Kgap_5))
   with Vmax_5 = 94.69 mMpermin, Kf16bp_5 = 0.3 mM, Keq_5 = 0.069 mM, Kdhap_5 = 2 mM, Kgap_5 = 2.4 mM, Kigap_5 = 10 mM
   EC 4.1.2.13, GO:0004332, KEGG R01068
6. TPI: DHAP [cytoplasm] <=> GAP [cytoplasm]
   rate = cyto * (k1_6 * DHAP - k2_6 * GAP)
   with k1_6 = 450000 permin, k2_6 = 1e+07 permin
   EC 5.3.1.1, GO:0004807, KEGG R01015
7. TDH: GAP [cytoplasm] + NAD [cytoplasm] <=> BPG [cytoplasm] + NADH [cytoplasm]
   rate = cyto * C_7 * (Vmaxf_7 * WGD_E * GAP * NAD / (Kgap_7 * Knad_7) - Vmaxr_7 * WGD_E * BPG * NADH / (Kbpg_7 * Knadh_7)) / ((1 + GAP / Kgap_7 + BPG / Kbpg_7) * (1 + NAD / Knad_7 + NADH / Knadh_7))
   with C_7 = 1, Vmaxf_7 = 1152 mMpermin, Kgap_7 = 0.21 mM, Knad_7 = 0.09 mM, Vmaxr_7 = 6719 mMpermin, Kbpg_7 = 0.0098 mM, Knadh_7 = 0.06 mM
   EC 1.2.1.12, GO:0004365, KEGG R01061
8. PGK: ADP [cytoplasm] + BPG [cytoplasm] <=> ATP [cytoplasm] + P3G [cytoplasm]
   rate = cyto * Vmax_8 * WGD_E * (Keq_8 * BPG * ADP - P3G * ATP) / (Kp3g_8 * Katp_8) / ((1 + BPG / Kbpg_8 + P3G / Kp3g_8) * (1 + ADP / Kadp_8 + ATP / Katp_8))
   with Vmax_8 = 1288 mMpermin, Keq_8 = 3200, Kp3g_8 = 0.53 mM, Katp_8 = 0.3 mM, Kbpg_8 = 0.003 mM, Kadp_8 = 0.2 mM
   EC 2.7.2.3, GO:0004618, KEGG R01512
9. PGM: P3G [cytoplasm] <=> P2G [cytoplasm]
   rate = cyto * Vmax_9 * WGD_E * (P3G / Kp3g_9 - P2G / (Kp3g_9 * Keq_9)) / (1 + P3G / Kp3g_9 + P2G / Kp2g_9)
   with Vmax_9 = 2585 mMpermin, Kp3g_9 = 1.2 mM, Keq_9 = 0.19, Kp2g_9 = 0.08 mM
   EC 5.4.2.1, GO:0004619, KEGG R01518
10. ENO: P2G [cytoplasm] <=> PEP [cytoplasm]
   rate = cyto * Vmax_10 * WGD_E * (P2G / Kp2g_10 - PEP / (Kp2g_10 * Keq_10)) / (1 + P2G / Kp2g_10 + PEP / Kpep_10)
   with Vmax_10 = 201.6 mMpermin, Kp2g_10 = 0.04 mM, Keq_10 = 6.7, Kpep_10 = 0.5 mM
   EC 4.2.1.11, GO:0004634, KEGG R00658
11. PYK: ADP [cytoplasm] + PEP [cytoplasm] <=> ATP [cytoplasm] + PYR [cytoplasm]
   rate = cyto * Vmax_11 * WGD_E * (PEP * ADP / (Kpep_11 * Kadp_11) - PYR * ATP / (Kpep_11 * Kadp_11 * Keq_11)) / ((1 + PEP / Kpep_11 + PYR / Kpyr_11) * (1 + ADP / Kadp_11 + ATP / Katp_11))
   with Vmax_11 = 1000 mMpermin, Kpep_11 = 0.14 mM, Kadp_11 = 0.53 mM, Keq_11 = 6500, Kpyr_11 = 21 mM, Katp_11 = 1.5 mM
   EC 2.7.1.40, GO:0004743, KEGG R00200
12. PDC: PYR [cytoplasm] => AcAld [cytoplasm] + CO2 [cytoplasm]
   rate = cyto * Vmax_12 * WGD_E * (PYR / Kpyr_12)^nH_12 / (1 + (PYR / Kpyr_12)^nH_12)
   with Vmax_12 = 857.8 mMpermin, Kpyr_12 = 4.33 mM, nH_12 = 1.9
   EC 4.1.1.1, GO:0004737, KEGG R00636
13. ADH: NAD [cytoplasm] + EtOH [cytoplasm] <=> NADH [cytoplasm] + AcAld [cytoplasm]
   rate = cyto * Vmax_13 * WGD_E * (EtOH * NAD / (Ketoh_13 * Kinad_13) - AcAld * NADH / (Ketoh_13 * Kinad_13 * Keq_13)) / (1 + NAD / Kinad_13 + EtOH * Knad_13 / (Kinad_13 * Ketoh_13) + AcAld * Knadh_13 / (Kinadh_13 * Kacald_13) + NADH / Kinadh_13 + EtOH * NAD / (Kinad_13 * Ketoh_13) + NAD * AcAld * Knadh_13 / (Kinad_13 * Kinadh_13 * Kacald_13) + EtOH * NADH * Knad_13 / (Kinad_13 * Kinadh_13 * Ketoh_13) + AcAld * NADH / (Kacald_13 * Kinadh_13) + EtOH * NAD * AcAld / (Kinad_13 * Kiacald_13 * Ketoh_13) + EtOH * AcAld * NADH / (Kietoh_13 * Kinadh_13 * Kacald_13))
   with Vmax_13 = 209.5 mMpermin, Ketoh_13 = 17 mM, Kinad_13 = 0.92 mM, Keq_13 = 6.9e-05, Knad_13 = 0.17 mM, Knadh_13 = 0.11 mM, Kinadh_13 = 0.031 mM, Kacald_13 = 1.11 mM, Kiacald_13 = 1.1 mM, Kietoh_13 = 90 mM
   EC 1.1.1.1, GO:0004022, KEGG R00754
14. ATPase: ATP [cytoplasm] => ADP [cytoplasm]
   rate = cyto * Katpase_14 * ATP
   with Katpase_14 = 39.5 permin
   GO:0016887
15. adenylate_kinase: 2 ADP [cytoplasm] <=> ATP [cytoplasm] + AMP [cytoplasm]
   rate = cyto * (k1_15 * ADP * ADP - k2_15 * ATP * AMP)
   with k1_15 = 45 permMpermin, k2_15 = 100 permMpermin
   EC 2.7.4.3, GO:0004017, KEGG R00127
16. glycerol-3-phosphate_dehydrogenase: DHAP [cytoplasm] + NADH [cytoplasm] <=> NAD [cytoplasm] + Glycerol [cytoplasm]
   rate = cyto * Vmax_16 * WGD_E * (DHAP / Kdhap_16 * NADH / Knadh_16 - Glycerol / Kdhap_16 * NAD / Knadh_16 * 1 / Keq_16) / ((1 + DHAP / Kdhap_16 + Glycerol / Kglycerol_16) * (1 + NADH / Knadh_16 + NAD / Knad_16))
   with Vmax_16 = 47.11 mMpermin, Kdhap_16 = 0.4 mM, Knadh_16 = 0.023 mM, Keq_16 = 4300, Kglycerol_16 = 1 mM, Knad_16 = 0.93 mM
   GO:0006114, KEGG R00842, KEGG R07298, EC 1.1.1.8, EC 3.1.3.21
17. glycogenbranch: ATP [cytoplasm] + G6P [cytoplasm] => ADP [cytoplasm] + Glycogen [cytoplasm]
   rate = cyto * KGLYCOGEN_17
   with KGLYCOGEN_17 = 6 mMpermin
   GO:0005978
18. trehalose_synthesis: ATP [cytoplasm] + 2 G6P [cytoplasm] => ADP [cytoplasm] + Trehalose [cytoplasm]
   rate = cyto * Ktrehalose_18
   with Ktrehalose_18 = 2.4 mMpermin
   GO:0005992
19. succinate_synthesis: 3 NAD [cytoplasm] + 2 AcAld [cytoplasm] => 3 NADH [cytoplasm] + Succinate [cytoplasm]
   rate = cyto * k_19 * AcAld
   with k_19 = 21.4 permin
   GO:0006105
20. pyruvate_shuttling: PYR [cytoplasm] <=> PYRmito [mitochondrion]
   rate = t_m * (k1 * PYR - k2 * PYRmito)
   with k1 = 1 permin, k2 = 1 permin
   GO:0006850
21. pyruvate dehydrogenase: PYRmito [mitochondrion] => AcCoA [mitochondrion] + CO2mito [mitochondrion]
   modifiers: NAD [cytoplasm] (raises the rate), NADH [cytoplasm] (lowers the rate)
   rate = mito * WGD_E * Vmax_PDH * PYRmito * (NADX_tot - NADX_tot / (1 + NAD / NADH)) / (NADX_tot * Ki_PYR * K_NAD / Ki_NADH / (1 + NAD / NADH) + K_PYR * (NADX_tot - NADX_tot / (1 + NAD / NADH)) + K_NAD * PYRmito + NADX_tot * K_NAD / Ki_NADH * PYRmito / (1 + NAD / NADH) + (NADX_tot - NADX_tot / (1 + NAD / NADH)) * PYRmito)
   with Vmax_PDH = 379.2 mMpermin, NADX_tot (tot_NAD_in_mito) = 8.01 mM, K_PYR = 70 mM, K_NAD = 160 mM, Ki_NADH = 50 mM, Ki_PYR = 20 mM
   EC 1.2.4.1, EC 1.8.1.4, EC 2.3.1.12, KEGG R00209, GO:0034604

Parameters
t_m (toggle_transport) = 1; WGD_E (WGD enzyme conc change) = 0.65